# bireociclib
Type: synthetic organic, approved drug

Targets:
1. cyclin dependent kinase 4 [CDK4] (inhibitor, inhibition; pIC50 8.5; human; PMID 40013319)
2. cyclin dependent kinase 6 [CDK6] (inhibitor, inhibition; pIC50 7.2; human; PMID 40013319)